HAUS1: innate immunity interactions
Curated in InnateDB. Organism: Homo sapiens.

- TRIM23 interacts with HAUS1 (physical association). two hybrid, PMID 25416956